Transferred to 3.13.2.1
EC 3.3.1.1
Class: Hydrolases > Acting on ether bonds > Thioether and trialkylsulfonium hydrolases (deleted sub-subclass)

## Comment
Transferred entry: adenosylhomocysteinase, now classified as EC 3.13.2.1, adenosylhomocysteinase

## History
EC 3.3.1.1 created 1961, modified 2004, deleted 2022
